Interaction between MAPK signaling pathway–related genes and miRNAs
MicroRNAs Involved in the Mitogen-Activated Protein Kinase Cascades Pathway During Glucose-Induced Cardiomyocyte Hypertrophy. E. Shen, et al. Am J Pathol. 2011 Aug;179(2):639-650. PMC3157194, F4

The interaction between MAPK signaling pathway–related genes and miRNAs. Square represents miRNAs; circle represents target genes; straight line represents miRNAs-MAPK signaling pathway–related gene relationship.

Automatic matches of the figure's words to Homo sapiens gene names (unchecked): MRAS, KRAS, FOS, NLK, EGFR, NTF3
Automatic matches of the figure's words to Mus musculus gene names (unchecked): Mras, Kras, Fos, Nlk, Egfr, Ntf3
